Regulog: CsoR - Micrococcineae
Species: Micrococcineae
Database: RegPrecise 3
Biological process: Copper resistance
Effector: Copper ion, (Cu+)
Regulator family: CsoR
Regulator type: Transcription factor
Regulation mode: repressor
Genomes: Brevibacterium linens BL2 (3 genes); Arthrobacter aurescens TC1 (6 genes); Arthrobacter sp. FB24 (4 genes); Janibacter sp. HTCC2649 (4 genes); Kocuria rhizophila DC2201 (3 genes); Brachybacterium faecium DSM 4810 (5 genes); Arthrobacter chlorophenolicus A6 (4 genes); Beutenbergia cavernae DSM 12333 (5 genes); Kytococcus sedentarius DSM 20547 (6 genes)
Most common sites: ATACCCCTCGGGGGTAT, ATACCCCCTAGGGGTAT, ATACCCTAAGGGGGTAT, ATACCCCCATGGGGTAT, ATACCCACTGGGGGTAT, GTACCCCCTAGGGGTAT

Regulated gene orthologs, most conserved first:
- csoR (Copper resistance transcriptional regulator CsoR, CsoR family): 9 of 9 genomes (BlinB01000850, AAur_4093, Arth_4097, JNB_12019, KRH_01200, Bfae_19810, Achl_3871, Bcav_4021, Ksed_10580)
- copP (Heavy metal transport/detoxification protein): 9 of 9 genomes (BlinB01000849, AAur_pTC10138, Arth_4098, JNB_12024, KRH_01190, Bfae_19780, Achl_3872, Bcav_4022, Ksed_04940)
- copA (Copper-translocating P-type ATPase (EC 3.6.3.4)): 9 of 9 genomes (BlinB01000848, AAur_pTC10139, Arth_4099, JNB_12034, KRH_01180, Bfae_19800, Achl_3873, Bcav_4018, Ksed_04950)
- copB (Copper-translocating P-type ATPase (EC 3.6.3.4)): 4 of 9 genomes (Arth_0197, Bfae_31400, Achl_3030, Bcav_1043)
- JNB_12029 (Putative secreted protein): 1 of 9 genomes (JNB_12029)
- Bfae_19790 (Hypothetical protein): 1 of 9 genomes (Bfae_19790)
- Bcav_4019 (Hypothetical protein): 1 of 9 genomes (Bcav_4019)
- Ksed_10600 (Hypothetical protein): 1 of 9 genomes (Ksed_10600)
